Causal activity model. Organism: Homo sapiens.

1. acetylcholine-gated monoatomic cation-selective channel activity, enabled by acetylcholine-gated channel complex (made of CHRNA4, CHRNB2) [direct assay: PMID 17132685]
   calcium(2+) (located in synaptic cleft) => calcium(2+) (located in presynapse) [PMID 17132685]
   occurs in: presynaptic membrane [PMID 17132685]
   part of: acetylcholine receptor signaling pathway (part of synaptic transmission, cholinergic) [PMID 17132685]
   small-molecule activator (+): nicotine (located in synaptic cleft)
Other statements:
- synaptic cleft

Gene products: CHRNA4, CHRNB2

Model: (CHRNA4)2:(CHRNB2)3 acetylcholine receptor signaling pathway gated by Nicotine. (Human)